MGAT1-NGT complex
Homo sapiens, CORUM

Synonyms: MGAT1-SLC35A3 complex
Functions: Golgi membrane; UDP-N-acetylglucosamine transmembrane transport
Cell line: HEK293T cells
Purification: fluorescence polarization spectroscopy; fluorescent resonance energy transfer
Reference: PMID 25944901

Subunits (2):
- MGAT1 (alpha-1,3-mannosyl-glycoprotein 2-beta-N-acetylglucosaminyltransferase): Alpha-1,3-mannosyl-glycoprotein 2-beta-N-acetylglucosaminyltransferase
- SLC35A3 (solute carrier family 35 member A3): UDP-N-acetylglucosamine transporter
